Type: protein
Organism: Homo sapiens

Curated causal relations that act on it:
- GNB1 (Guanine nucleotide-binding protein G(I)/G(S)/G(T) subunit beta-1) up-regulates the activity of [this protein] by binding.
  Evidence (PMID 10696571): GNB1 dissociates from the receptor, bound with [this protein] as stable dimer
- GPER1 (G protein-coupled estrogen receptor 1) up-regulates the activity of [this protein] by binding.
  Evidence (PMID 10696571): GPCRs transduce their signal via G-protein heterotrimers (αβγ) that dissociate in free Gα-subunit protein and Gβγ-subunit protein complexes following ligand stimulation; [this protein] stands for the subunit γ, which dissociates from the receptor after the binding of GTP on α-subunit.
- SMO (Protein smoothened) up-regulates [this protein] by binding.
  Evidence (PMID 23074268; Homo sapiens): Consistent with its predicted topology, smo couples to a specific family of inhibitory g protein (gis) to regulate hh signaling.
  Evidence (PMID 16885213; Homo sapiens): Consistent with its predicted topology, smo couples to a specific family of inhibitory g protein (gis) to regulate hh signaling.

Regulated entity: GNG2
Identifier: P59768
Protein name: Guanine nucleotide-binding protein G(I)/G(S)/G(O) subunit gamma-2